Protein lipoylation via endogenous pathway in Francisella tularensis subsp. mediasiatica (strain FSC147)

Class: Protein modification

Sub-pathway: protein N(6)-(lipoyl)lysine from octanoyl-[acyl-carrier-protein]
Step 1 of 2: Octanoyltransferase, gene lipB (FTM_0919), UniProt B2SGJ2, EC 2.3.1.181
  octanoyl-[ACP] + L-lysyl-[protein] = N(6)-octanoyl-L-lysyl-[protein] + holo-[ACP] + H(+) [RHEA:17665]
  Location: Cytoplasm
  Evidence for the pathway: by sequence model
Step 2 of 2: Lipoyl synthase, gene lipA (FTM_1205), UniProt B2SH72, EC 2.8.1.8
  [[Fe-S] cluster scaffold protein carrying a second [4Fe-4S](2+) cluster] + N(6)-octanoyl-L-lysyl-[protein] + 2 oxidized [2Fe-2S]-[ferredoxin] + 2 S-adenosyl-L-methionine + 4 H(+) = [[Fe-S] cluster scaffold protein] + N(6)-[(R)-dihydrolipoyl]-L-lysyl-[protein] + 4 Fe(3+) + 2 hydrogen sulfide + 2 5'-deoxyadenosine + 2 L-methionine + 2 reduced [2Fe-2S]-[ferredoxin] [RHEA:16585]
  Cofactors: [4Fe-4S] cluster
  Location: Cytoplasm
  Function: Catalyzes the radical-mediated insertion of two sulfur atoms into the C-6 and C-8 positions of the octanoyl moiety bound to the lipoyl domains of lipoate-dependent enzymes, thereby converting the octanoylated domains into lipoylated derivatives.
  Evidence for the pathway: by sequence model
